MNXR99674: III3Fuc-nLc6Cer exchange

Reaction: III3Fuc-nLc6Cer (MNXM8728) [side 1] = III3Fuc-nLc6Cer (MNXM8728) [side 2]
Mass and charge balanced. Transport between compartments.

The same reaction in each source database:
- BiGG EX_fuc13galacglcgal14acglcgalgluside_hs_e (III3Fuc-nLc6Cer exchange): III3Fuc-nLc6Cer [model boundary] = III3Fuc-nLc6Cer [extracellular]
- BiGG FUC13GALACGLCGAL14ACGLCGALGLUSIDEte (Blood group intracellular transport): III3Fuc-nLc6Cer [cytosol] = III3Fuc-nLc6Cer [extracellular]
- BiGG FUC13GALACGLCGAL14ACGLCGALGLUSIDEtg (Blood group intracellular transport): III3Fuc-nLc6Cer [cytosol] = III3Fuc-nLc6Cer [Golgi]
